Processing of Capped Intronless Pre-mRNA

Organism: Homo sapiens
Source: Reactome R-HSA-75067; GO: mRNA 3'-end processing (GO:0031124)

Co-transcriptional pre-mRNA splicing is not obligatory. Pre-mRNA splicing begins co-transcriptionally and often continues post-transcriptionally. Human genes contain an average of nine introns per gene, which cannot serve as splicing substrates until both 5' and 3' ends of each intron are synthesized. Thus the time that it takes for pol II to synthesize each intron defines a minimal time and distance along the gene in which splicing factors can be recruited. The time that it takes for pol II to reach the end of the gene defines the maximal time in which splicing could occur co-transcriptionally. Thus, the kinetics of transcription can affect the kinetics of splicing.
There are two classes of intronless pre-mRNAs (mRNAs expressed from genes that lack introns). The first class encodes the replication dependent histone mRNAs. These mRNAs have unique 3' ends that do not have a polyA tail. The replication dependent histone mRNAs in all metazoans, as well as Chlamydomonas and Volvox fall into this class.
The second class of mRNAs end in polyA tails, which are formed by a mechanism similar to that which poly-adenylate pre-mRNAs containing introns. In the intronless genes there is a different method of replacing the 3' splice site that activates polyadenylation.
Evidence (PubMed): 12408966, 11031238, 12242288, 7597053, 10571029

Part of: Metabolism of RNA
Child pathways:
- SLBP independent Processing of Histone Pre-mRNAs
- Processing of Intronless Pre-mRNAs
- SLBP Dependent Processing of Replication-Dependent Histone Pre-mRNAs

Members (sub-pathways included) (29): CLP1, CPSF1, CPSF2, CPSF3, CPSF4, CPSF6, CPSF7, CSTF1, CSTF2, CSTF2T, CSTF3, FIP1L1, LSM10, LSM11, NCBP1, NCBP2, NUDT21, PABPN1, PAPOLA, PCF11, SLBP, SNRPB, SNRPD3, SNRPE, SNRPF, SNRPG, SYMPK, WDR33, ZNF473